CCR6: innate immunity interactions
Curated in InnateDB. Organism: Homo sapiens.

- CCL20 interacts with CCR6 (physical association). saturation binding, B cell, Burkitt lymphoma cell line, PMID 9169459
- DEFB4A interacts with CCR6 (physical association). competition binding, epithelial cell, embryonic kidney cell line, PMID 10521347